stachyose + H2O = raffinose + D-galactose
Rhea reaction RHEA:70279

Participants:
- stachyose: CHEBI:17164; formula C24H42O21, charge 0; SMILES OC[C@H]1O[C@H](OC[C@H]2O[C@H](OC[C@H]3O[C@H](O[C@]4(CO)O[C@H](CO)[C@@H](O)[C@@H]4O)[C@H](O)[C@@H](O)[C@@H]3O)[C@H](O)[C@@H](O)[C@H]2O)[C@H](O)[C@@H](O)[C@H]1O
- H2O [water]: CHEBI:15377; formula H2O, charge 0; SMILES O
- raffinose: CHEBI:16634; formula C18H32O16, charge 0; SMILES OC[C@H]1O[C@H](OC[C@H]2O[C@H](O[C@]3(CO)O[C@H](CO)[C@@H](O)[C@@H]3O)[C@H](O)[C@@H](O)[C@@H]2O)[C@H](O)[C@@H](O)[C@H]1O
- D-galactose [D-galactopyranose]: CHEBI:4139; formula C6H12O6, charge 0; SMILES OC[C@H]1OC(O)[C@H](O)[C@@H](O)[C@H]1O
Reaction SMILES (left to right): OC[C@H]1O[C@H](OC[C@H]2O[C@H](OC[C@H]3O[C@H](O[C@]4(CO)O[C@H](CO)[C@@H](O)[C@@H]4O)[C@H](O)[C@@H](O)[C@@H]3O)[C@H](O)[C@@H](O)[C@H]2O)[C@H](O)[C@@H](O)[C@H]1O.[H]O[H]>>OC[C@H]1O[C@H](OC[C@H]2O[C@H](O[C@]3(CO)O[C@H](CO)[C@@H](O)[C@@H]3O)[C@H](O)[C@@H](O)[C@@H]2O)[C@H](O)[C@@H](O)[C@H]1O.OC[C@H]1OC(O)[C@H](O)[C@@H](O)[C@H]1O
Status: approved, chemically balanced.
Cross-references: MetaCyc RXN-15501; KEGG R03634

Enzymes curated in Swiss-Prot (1 proteins, 1 organisms):
- Oryza sativa subsp. japonica (Rice): Os10g0493600, Alpha-galactosidase (Q9FXT4; physiological direction left-to-right; experimental; PMID:12423882)

Literature: PMID:12423882
